MARK3 (Homo sapiens): relations recorded in HumanCyc
These relations were computed from reaction records, so a cited paper may support only one of the underlying steps.

MARK3 catalyses a step that follows the step catalysed by OGA [PMID 11788610].